Text mining of the figure suggests these Homo sapiens genes: MC4R, GAST, GALNS, PAGR1, GAA, ATP8A2, HSPG2, PLCE1, PLCZ1, PLCB1, PLCB2, PLCB3, PLCB4, PLCD1, PLCD3, PLCD4, PLCG1, PLCG2, MAPK1, MAPK3, MAPK11, MAPK12, MAPK13, MAPK14, MAPK8, MAPK9, MAPK10, EPHB2, CAMP

Caption: Regulators of MC4R signalling. Cartoon showing ways in which MC4R signalling is regulated. MC4R has been described to couple to all four G protein pathways but primarily acts upon the Gs‐adenylate cyclase pathway to increase cAMP and can also utilise the Gq/11‐phospholipase C (PLC) pathway to hydrolyse phosphatidylinositol 4,5‐bisphosphate (PIP2) into diacylglycerol (DAG) and inositol 1,4,5‐trisphosphate (IP3). Binding of IP3 to its receptor at the ER releases Ca2+ into the cytosol and DAG activates MAPK signalling. The activation of protein kinase A by cAMP and β‐arrestin can also enhance MAPK signalling
Paper: The role of accessory proteins and co‐factors in regulation of melanocortin‐4 receptor signalling: An update. Aqfan Jamaluddin, et al. J Neuroendocrinol. 2026 Mar 16;38(3). PMC12989912, F1
Pathway figure: Regulators of MC4R signalling
